# RBP1
Organism: Homo sapiens
Identifier: P09455
Protein name: Retinol-binding protein 1

Regulation collected from pathway and interaction resources:
RARA (Retinoic acid receptor alpha) acts on RBP1 [SPIKE; PMID 16081280]
SH3KBP1 (SH3 domain-containing kinase-binding protein 1) inhibits RBP1 [CA1, Cui2007, Wang; PMID 11564708]
Signalling regulators without a cited paper, each activates RBP1: GDNF [Cui2007, Wang]
RXRB (Retinoic acid receptor RXR-beta) induces transcription of RBP1 [ExTRI, NTNU.Curated, TFactS; PMID 8631847, 9234931]
CTNNB1 (Catenin beta-1) induces transcription of RBP1 [TFactS; PMID 15592430]
GLI3 (Transcription activator GLI3) represses transcription of RBP1 [Pavlidis2021; PMID 19667090]
MYC (Myc proto-oncogene protein) induces transcription of RBP1 [TFactS; PMID 11085504]
RARG (Retinoic acid receptor gamma) induces transcription of RBP1 [TFactS; PMID 9234931]
RXRA (Retinoic acid receptor RXR-alpha) induces transcription of RBP1 [TFactS; PMID 9234931]
Transcription factors without a cited paper, each induces transcription of RBP1: NFIA [TFactS]; RARA [PAZAR, TFactS, DoRothEA confidence D]
Binding partners, no direction known: IRS1 [CA1, Cui2007, Wang; PMID 11313948]; LRP2 [HPRD, SPIKE; PMID 10203351, 16713569]

Intercellular roles and location: extracellular, intracellular, receptor